Organism: Homo sapiens

Complexes listed under this subunit:
- [this subunit] x2 [PDB; PDB:8zd4]

Subunit: Q6PJ56